iECABU_c1320: Nitrogen Metabolism
Organism: Escherichia coli ABU 83972
9 reactions and 14 genes.

- Allantoin + H2O -> Allantoate + H+ in the cytosol. Allantoinase (EC 3.5.2.5), encoded by allB [ECABU_c05910].
- H+ + NADH + 2 Nitric oxide -> H2O + Nitrous oxide + NAD+ in the cytosol. NADH:flavorubredoxin oxidoreductase (EC 1.7.1.14), encoded by norV [ECABU_c29800] and norW [ECABU_c29810].
- Nitrate [periplasm] + Ubiquinol-8 [cytosol] -> H2O [periplasm] + Nitrite [periplasm] + Ubiquinone-8 [cytosol]. Nitrate reductase (Ubiquinol-8), encoded by (napB [ECABU_c25370] and napA [ECABU_c25400]) and napC [ECABU_c25360] and napG [ECABU_c25390] and napH [ECABU_c25380].
- 2 H+ [periplasm] + Nitrite [periplasm] + 3 Ubiquinol-8 [cytosol] -> 2 H2O [periplasm] + Ammonium [periplasm] + 3 Ubiquinone-8 [cytosol]. Nitrite Reductase (Ubiquinole-8, periplasm), encoded by nrfA [ECABU_c46150] and nrfB [ECABU_c46160] and nrfC [ECABU_c46170] and nrfD [ECABU_c46180].
- 2 H+ [periplasm] + 3 Menaquinol 8 [cytosol] + Nitrite [periplasm] -> 2 H2O [periplasm] + 3 Menaquinone 8 [cytosol] + Ammonium [periplasm]. Nitrite Reductase (Menaquinole-8, periplasm), encoded by nrfA [ECABU_c46150] and nrfB [ECABU_c46160] and nrfC [ECABU_c46170] and nrfD [ECABU_c46180].
- Menaquinol 8 [cytosol] + Nitrate [periplasm] -> H2O [periplasm] + Menaquinone 8 [cytosol] + Nitrite [periplasm]. Nitrate reductase (Menaquinol-8) (periplasm) (EC 1.7.99.4), encoded by (napB [ECABU_c25370] and napA [ECABU_c25400]) and napC [ECABU_c25360].
- NADH + 2 Nitric oxide + 2 O2 -> H+ + NAD+ + 2 Nitrate in the cytosol. Nitric oxide dioxygenase (EC 1.14.12.17), encoded by hmpA [ECABU_c28530].
- NADPH + 2 Nitric oxide + 2 O2 -> H+ + NADP+ + 2 Nitrate in the cytosol. Nitric oxide dioxygenase (EC 1.14.12.17), encoded by hmpA [ECABU_c28530].
- H2O + 2 H+ + (-)-Ureidoglycolate -> CO2 + Glyoxylate + 2 Ammonium in the cytosol. Ureidoglycolate hydrolase (EC 3.5.3.19, 3.5.1.116), encoded by allA [ECABU_c05850].

Genes: allB, norV, norW, nrfA, nrfB, nrfC, nrfD, napB, napA, napC, napG, napH, hmpA, allA